Ligand: Slc17a8+Gls2
Organism: Mus musculus

Receptors in cell-cell communication lists:
1. Gria1 (Glutamate receptor 1): listed by CellChatDB v2; Glutamate signalling; non-protein signaling; PMID 24155668, 14612154
2. Gria2 (Glutamate receptor 2): listed by CellChatDB v2; Glutamate signalling; non-protein signaling; PMID 24155668, 14612154
3. Gria3 (Glutamate receptor 3): listed by CellChatDB v2; Glutamate signalling; non-protein signaling; PMID 24155668, 14612154
4. Gria4 (Glutamate receptor 4): listed by CellChatDB v2; Glutamate signalling; non-protein signaling; PMID 24155668, 14612154
5. Grik1 (Glutamate receptor ionotropic, kainate 1): listed by CellChatDB v2; Glutamate signalling; non-protein signaling; PMID 24155668, 14612154
6. Grik1+Grik4: listed by CellChatDB v2; Glutamate signalling; non-protein signaling; PMID 24155668, 31776169, 32594024
7. Grik1+Grik5: listed by CellChatDB v2; Glutamate signalling; non-protein signaling; PMID 24155668, 31776169, 32594024
8. Grik2 (Glutamate receptor ionotropic, kainate 2): listed by CellChatDB v2; Glutamate signalling; non-protein signaling; PMID 24155668, 14612154
9. Grik2+Grik4: listed by CellChatDB v2; Glutamate signalling; non-protein signaling; PMID 24155668, 31776169, 32594024
10. Grik2+Grik5: listed by CellChatDB v2; Glutamate signalling; non-protein signaling; PMID 24155668, 31776169, 32594024
11. Grik3 (Glutamate receptor ionotropic, kainate 3): listed by CellChatDB v2; Glutamate signalling; non-protein signaling; PMID 24155668, 14612154
12. Grik3+Grik4: listed by CellChatDB v2; Glutamate signalling; non-protein signaling; PMID 24155668, 31776169, 32594024
13. Grik3+Grik5: listed by CellChatDB v2; Glutamate signalling; non-protein signaling; PMID 24155668, 31776169, 32594024
14. Grin1+Grin2a: listed by CellChatDB v2; Glutamate signalling; non-protein signaling; PMID 24155668, 31776169, 32594024
15. Grin1+Grin2b: listed by CellChatDB v2; Glutamate signalling; non-protein signaling; PMID 24155668, 31776169, 32594024
16. Grin1+Grin2c: listed by CellChatDB v2; Glutamate signalling; non-protein signaling; PMID 24155668, 31776169, 32594024
17. Grin1+Grin2d: listed by CellChatDB v2; Glutamate signalling; non-protein signaling; PMID 24155668, 31776169, 32594024
18. Grm1 (Metabotropic glutamate receptor 1): listed by CellChatDB v2; Glutamate signalling; non-protein signaling; PMID 24155668, 14612154
19. Grm2 (Metabotropic glutamate receptor 2): listed by CellChatDB v2; Glutamate signalling; non-protein signaling; PMID 24155668, 14612154
20. Grm3 (Metabotropic glutamate receptor 3): listed by CellChatDB v2; Glutamate signalling; non-protein signaling; PMID 24155668, 14612154
21. Grm4 (Metabotropic glutamate receptor 4): listed by CellChatDB v2; Glutamate signalling; non-protein signaling; PMID 24155668, 14612154
22. Grm5 (Metabotropic glutamate receptor 5): listed by CellChatDB v2; Glutamate signalling; non-protein signaling; PMID 24155668, 14612154
23. Grm6 (Metabotropic glutamate receptor 6): listed by CellChatDB v2; Glutamate signalling; non-protein signaling; PMID 24155668, 14612154
24. Grm7 (Metabotropic glutamate receptor 7): listed by CellChatDB v2; Glutamate signalling; non-protein signaling; PMID 24155668, 14612154
25. Grm8 (Metabotropic glutamate receptor 8): listed by CellChatDB v2; Glutamate signalling; non-protein signaling; PMID 24155668, 14612154